Reaction: Avermectin A1b aglycone + dTDP-L-oleandrose <=> Avermectin A1b monosaccharide + dTDP
KEGG reaction R06498

[Equation]
Avermectin A1b aglycone + dTDP-L-oleandrose <=> Avermectin A1b monosaccharide + dTDP

[Compounds]
* dTDP (C00363, C10H16N2O11P2)
* dTDP-L-oleandrose (C11921, C17H28N2O14P2)
* Avermectin A1b aglycone (C11964, C34H48O8)
* Avermectin A1b monosaccharide (C11966, C41H60O11)

[Substrate-product pairs]
* dTDP / dTDP-L-oleandrose (RC00005)
* Avermectin A1b aglycone / Avermectin A1b monosaccharide (RC00049)

[Pathways]
* Biosynthesis of 12-, 14- and 16-membered macrolides (map00522)
* Metabolic pathways (map01100)
* Biosynthesis of secondary metabolites (map01110)

[Modules]
* Avermectin biosynthesis, 2-methylbutanoyl-CoA/isobutyryl-CoA => 6,8a-Seco-6,8a-deoxy-5-oxoavermectin 1a/1b aglycone => avermectin A1a/B1a/A1b/B1b (M00777)

[Enzymes]
* (EC 2.4.1.-)

[Orthologs]
* dTDP-L-oleandrosyltransferase (aveBI, K14375)

[Comment]
* glycosyl transferase,AveB1
